Organism: Homo sapiens
Source: PhosphoSitePlus regulatory sites

Modified sites with a known effect (6):
- T347 phosphorylation: PEKGAILtDTSVKRN | function: activity, induced | PMID 27852822
- S350 phosphorylation: GAILTDTsVKRNDLS | function: activity, induced | PMID 27852822
- T363 phosphorylation: PEKGAILtDTSVKRN | function: receptor internalization, induced; molecular association, regulation | protein binding: ARR3 (induced); ARRB1 (induced) | PMID 24412271; 24817122
- T365 phosphorylation: KGAILTDtSVKRNDL | function: receptor internalization, induced; molecular association, regulation | protein binding: ARR3 (induced) | PMID 24817122
- S366 phosphorylation: GAILTDTsVKRNDLS | function: receptor internalization, induced; molecular association, regulation | protein binding: ARR3 (induced); ARRB1 (induced) | PMID 24412271; 24817122
- S373 phosphorylation: SVKRNDLsIISG___ | function: receptor internalization, induced; molecular association, regulation | protein binding: ARR3 (induced); ARRB1 (induced) | PMID 24412271; 24817122

Protein: FFAR4 (free fatty acid receptor 4)
Protein type: GPCR, family 1; Lipid-binding; Membrane protein, integral; Membrane protein, multi-pass; Receptor, GPCR
UniProt: Q5NUL3-1
